Complex: GIT1-MAT2B complex
Species: Homo sapiens
Database: CORUM
Description: MAT2B-GIT1 is a scaffold complex that regulates multiple steps in the Ras-Raf-MEK-ERK signaling cascade.
Functions: MAPK cascade; Ras protein signal transduction
Disease: The relevance of MAT2B-GIT1 interaction was confirmed in human HCC and colon cancer specimens.
Cell line: HepG2 cells; RKO cells; NCM460 cells
Purification: coimmunoprecipitation; fluorescence microscopy
Reference: PMID 25794709

Subunits (2):
- GIT1 (GIT ArfGAP 1): ARF GTPase-activating protein GIT1
- MAT2B (methionine adenosyltransferase 2 non-catalytic beta subunit): Methionine adenosyltransferase 2 subunit beta
